CD7: pathway-derived functional interactions
Reactome functional interaction network. Organism: Homo sapiens.

CD7 is acted on by [expression control] CEBPB, ETS1, IRF1, SP1, SP2, TFAP2A.